EC 2.3.1.43: phosphatidylcholine-sterol O-acyltransferase (BRENDA) (part 3 of 5)
Reaction: phosphatidylcholine + a sterol = 1-acylglycerophosphocholine + a sterol ester

Reshetnyak, Y.; Tchedre, K.T.; Nair, M.P.; Pritchard, P.H.; Lacko, A.G. Structural differences between wild-type and fish eye disease mutant of lecithin:cholesterol acyltransferase (2006), J. Biomol. Struct. Dyn., 24, 75-82.
Organisms: Homo sapiens
Natural substrates and products: the enzyme is responsible for the cholesterol transport, controlling the flow of cholesterol from peripheral tissues to the liver
Substrates and products: dioleoyl-phosphatidyl choline + cholesterol -> 1-oleoyl-phosphatidyl choline + cholesteryl oleate; HDL + cholesterol -> ?; comparison of conformational changes upon substrate binding of wild-type enzyme and mutant T123I, a naturally occuring mutation involved in the fish eye disease, overview
Localisation: extracellular (plasma)
Source tissue: lung (secretion to plasma); plasma
Variants: T123I (naturally occuring mutation involved in the fish eye disease, conformational changes upon substrate binding is altered in mutant T123I compared to the wild-type enzyme, overview)
Subunits: Trp61 functions as a component of the interfacial recognition domain of the enzyme, comparison of conformational changes upon substrate binding of wild-type enzyme and mutant T123I, overview
Names used: LCAT; lecithin:cholesterol acyltransferase

Lee, R.G.; Shah, R.; Sawyer, J.K.; Hamilton, R.L.; Parks, J.S.; Rudel, L.L. ACAT2 contributes cholesteryl esters to newly secreted VLDL, whereas LCAT adds cholesteryl ester to LDL in mice (2005), J. Lipid Res., 46, 1205-1212.
Organisms: Mus musculus
Natural substrates and products: additional information; comment, then products: LCAT adds cholesteryl ester to LDL in mice and is important in remodeling VLDL to LDL, LCAT deficiency significantly decreases the cholesteryl ester percentage and significantly increases the phospholipid percentage of LDL, overview (not stated)
Substrates and products: LCAT adds cholesteryl ester to LDL in mice and is important in remodeling VLDL to LDL, LCAT deficiency significantly decreases the cholesteryl ester percentage and significantly increases the phospholipid percentage of LDL, overview; products: (not stated)
Variants: LCAT deficiency significantly decreases the cholesteryl ester percentage and significantly increases the phospholipid percentage of LDL, overview
Names used: LCAT
Specific activity (µmol/min/mg): lipid accumulation in wild-type and LCAT-/- mutant strains, overview

Koukos, G.; Chroni, A.; Duka, A.; Kardassis, D.; Zannis, V.I. Naturally occurring and bioengineered apoA-I mutations that inhibit the conversion of discoidal to spherical HDL: the abnormal HDL phenotypes can be corrected by treatment with LCAT (2007), Biochem. J., 406, 167-174.
Organisms: Homo sapiens
Variants: using adenovirus-mediated gene transfer of the mutants apoA-I(R151C), apoA-I(R160L) and apoA-I(R149A) in apoA-I-/- mice, a common feature of the three mutations are observed: low HDL levels and the presence of discoidal particles in plasma. These defects can be corrected by coinfection of apoA-I-/- mice with adenoviruses expressing the mutant proteins along with human LCAT, indicating that the endogenous LCAT is rate limiting in the conversion of discoidal into spherical HDL
Application: medicine (the correction of the aberrant HDL phenotypes by treatment with LCAT suggests a potential therapeutic intervention for HDL abnormalities that result from specific mutations in apoA-I)
Names used: LCAT; lecithin-cholesterol acyltransferase

Salvatore, A.; Cigliano, L.; Bucci, E.M.; Corpillo, D.; Velasco, S.; Carlucci, A.; Pedone, C.; Abrescia, P. Haptoglobin binding to apolipoprotein A-I prevents damage from hydroxyl radicals on its stimulatory activity of the enzyme lecithin-cholesterol acyl-transferase (2007), Biochemistry, 46, 11158-11168.
Organisms: Homo sapiens
Activators (+): apolipoprotein A-I (decreased stimulation of LCAT is observed when liposomes oxidized without haptoglobin are used)
Source tissue: blood plasma
Names used: LCAT; lecithin-cholesterol acyltransferase

Borggreve, S.E.; de Vries, R.; Dallinga-Thie, G.M.; Wolffenbuttel, B.H.; Groen, A.K.; van Tol, A.; Dullaart, R.P. The ability of plasma to stimulate fibroblast cholesterol efflux is associated with the -629C-->A cholesteryl ester transfer protein promoter polymorphism: role of lecithin: cholesterol acyltransferase activity (2008), Biochim. Biophys. Acta, 1781, 10-15.
Organisms: Homo sapiens
Application: medicine (in patients bearing a homozygous -629CC polymorphism of the cholesteryl ester transfer protein promoter a higher LCAT activity is measured)
Names used: LCAT; lecithin-cholesterol acyltransferase

Nakhjavani, M.; Esteghamati, A.; Esfahanian, F.; Ghanei, A.; Rashidi, A.; Hashemi, S. HbA1c negatively correlates with LCAT activity in type 2 diabetes (2008), Diabetes Res. Clin. Pract., 81, 38-41.
Organisms: Homo sapiens
Source tissue: blood plasma
Application: medicine hemoglobine A1c concentration negatively correlates with LCAT activity in type 2 diabetes patients
Names used: LCAT; lecithin-cholesterol acyltransferase

Nobecourt, E.; Zeng, J.; Davies, M.J.; Brown, B.E.; Yadav, S.; Barter, P.J.; Rye, K.A. Effects of cross-link breakers, glycation inhibitors and insulin sensitisers on HDL function and the non-enzymatic glycation of apolipoprotein A-I (2008), Diabetologia, 51, 1008-1017.
Organisms: Homo sapiens
Substrates and products: phosphatidylcholine + cholesterol -> 1-acylglycerophosphocholine + cholesteryl ester
Activators (+): apolipoprotein A-I (the impact of glycation on apolipoprotein A-I structure and its ability to activate LCAT is investigated: The rate of LCAT-mediated cholesterol esterification in reconstituted HDL containing phosphatidylcholine and apoA-I varied according to the level of apoA-I glycation and progressively decreases as the extent of apoA-I glycation increases)
Source tissue: blood plasma
Names used: LCAT; lecithin-cholesterol acyltransferase

Prost, J.; Belleville, J.; Bouchenak, M. Serum lecithin: cholesterol acyltransferase activity, HDL2 and HDL3 composition in hypertensive mothers and their small for gestational age newborns (2008), Eur. J. Pediatr., 167, 525-532.
Organisms: Homo sapiens
Natural substrates and products: HDL2 and HDL3-phospholipids, HDL2-cholesterol concentrations and LCAT activity are reduced in preganancy-induced hypertension and in chronic hypertensive mothers, as well as in their small for gestational age, SGA, newborns, overview; phosphatidylcholine + cholesterol -> cholesteryl ester + lysophosphatidylcholine
Substrates and products: phosphatidylcholine + cholesterol -> 1-acylglycerophosphocholine + cholesteryl ester
Specific activity: LCAT activity in parallel with HDL2 and HDL3 amounts and composition in pregnancy induced hypertension and chronic hypertensive mothers and in their small newborns, overview
Localisation: extracellular
Source tissue: blood; blood plasma
Variants: HDL2 and HDL3-phospholipids, HDL2-cholesterol concentrations and LCAT activity are reduced in preganancy-induced hypertension and in chronic hypertensive mothers, as well as in their small for gestational age, SGA, newborns. Maternal hypertension and foetal intrauterine growth retardation are associated with profound abnormalities in HDL metabolism, consistent with an atherogenic risk, phenotype, overview
pH optimum: 7.4 (assay at)
Temperature optimum: 37 °C (assay at)
Application: medicine (it is shown that LCAT activity is lower in pregnancy induced hypertension (PIH) and chronic hypertensive (CH) mothers than in normotensive controls. Similar changes are observed in small for gestational age (SGA) newborns of PHI mothers and in SGA newborns of CH mothers when compared to appropriate for gestational age newborns of control mothers (AGA-NC))
Names used: LCAT; lecithin-cholesterol acyltransferase; lecithin:cholesterol acyltransferase

Soulimane-Mokhtari, N.A.; Guermouche, B.; Saker, M.; Merzouk, S.; Merzouk, H.; Hichami, A.; Madani, S.; Khan, N.A.; Prost, J. Serum lipoprotein composition, lecithin cholesterol acyltransferase and tissue lipase activities in pregnant diabetic rats and their offspring receiving enriched n-3 PUFA diet (2008), Gen. Physiol. Biophys., 27, 3-11.
Organisms: Rattus norvegicus
Specific activity: diabetic pregnant rats, Isio-4-fed, show a significant reduction of serum LCAT activity compared to control rats. Isio-4-fed macrosomic pups present a significant increase in serum LCAT activity compared to controls. EPAX diet significantly increases LCAT activity in diabetic dams, whlie it induces a decrease in this activity in macrosomic pups
Source tissue: blood plasma
Names used: LCAT; lecithin-cholesterol acyltransferase

Dullaart, R.P.; Perton, F.; Sluiter, W.J.; de Vries, R.; van Tol, A. Plasma lecithin:cholesterol acyltransferase activity is elevated in metabolic syndrome and is an independent marker of increased carotid artery intima media thickness (2008), J. Clin. Endocrinol. Metab., 93, 4860-4866.
Organisms: Homo sapiens
Source tissue: blood plasma
Temperature optimum: 37 °C (assay at)
Application: medicine (carotid artery intima media thickness (IMT) is greater and plasma LCAT activity is higher in subjects with metabolic syndromes compared to control. Similar increases in IMT and LCAT are found in MetS subjects without type 2 diabetes mellitus. In addition, plasma LCAT activity is independently and positively related to insulin resistance, plasma triglycerides, non-HDL cholesterol and HDL cholesterol. LCAT activity may be a marker of subclinical atherosclerosis)
Names used: LCAT; lecithin-cholesterol acyltransferase

Cigliano, L.; Maresca, B.; Salvatore, A.; Nino, M.; Monfrecola, G.; Ayala, F.; Carlucci, A.; Pugliese, R.C.; Pedone, C.; Abrescia, P. Haptoglobin from psoriatic patients exhibits decreased activity in binding haemoglobin and inhibiting lecithin-cholesterol acyltransferase activity (2008), J. Eur. Acad. Dermatol. Venereol., 22, 417-425.
Organisms: Homo sapiens
Substrates and products: cholesterol + egg lecithin -> cholesteryl ester + ?
Activators (+): apolipoprotein A-I
Source tissue: blood plasma
pH optimum: 8 (assay at)
Temperature optimum: 37 °C (assay at)
Application: medicine (haptoglobin from psoriatic patients exhibits decreased activity in binding haemoglobin and inhibiting LCAT)
Names used: LCAT; lecithin-cholesterol acyltransferase

Vaysse-Boue, C.; Dabadie, H.; Peuchant, E.; Le Ruyet, P.; Mendy, F.; Gin, H.; Combe, N. Moderate dietary intake of myristic and alpha-linolenic acids increases lecithin-cholesterol acyltransferase activity in humans (2007), Lipids, 42, 717-722.
Organisms: Homo sapiens
Activators (+): alpha-linolenic acid (a moderate dietary intake of myristic acid (1.8% total energy) and alpha-linolenic acid (0.9% total energy) increases LCAT activity); myristic acid (a moderate dietary intake of myristic acid (1.8% total energy) and alpha-linolenic acid (0.9% total energy) increases LCAT activity)
Application: medicine (a complementary effect between myristic acid and alpha-linolenic acid that exerts a positive impact on the metabolism of plasma HDL by activating LCAT)
Names used: LCAT; lecithin-cholesterol acyltransferase

Dullaart, R.P.; Perton, F.; van der Klauw, M.M.; Hillege, H.L.; Sluiter, W.J.; Sluiter, W.J. High plasma lecithin:cholesterol acyltransferase activity does not predict low incidence of cardiovascular events: Possible attenuation of cardioprotection associated with high HDL cholesterol (2010), Atherosclerosis, 208, 537-542.
Organisms: Homo sapiens
Specific activity: activity of LCAT in men with cardiovascular disease, CVD, compared to healthy men, overview. Plasma LCAT activity is 5% higher in CVD cases in association with higher total cholesterol, non-HDL cholesterol and triglycerides, re-adjusted incident CVD is increased with higher LCAT activity, overview
Function: high plasma lecithin:cholesterol acyltransferase activity does not predict low incidence of cardiovascular events, a possible attenuation of cardioprotection is associated with high HDL cholesterol
Source tissue: blood plasma (activity of LCAT in men with cardiovascular disease, CVD, compared to healthy men, overview. Plasma LCAT activity is 5% higher in CVD cases in association with higher total cholesterol, non-HDL cholesterol and triglycerides, ge-adjusted incident CVD is increased with higher LCAT activity, overview)
Names used: LCAT; lecithin: cholesterol acyltransferase

Jones, M.K.; Catte, A.; Li, L.; Segrest, J.P. Dynamics of activation of lecithin:cholesterol acyltransferase by apolipoprotein A-I (2009), Biochemistry, 48, 11196-11210.
Organisms: Homo sapiens
Natural substrates and products: phosphatidylcholine + cholesterol -> cholesteryl ester + lysophosphatidylcholine
Substrates and products: cholesteryl ester-rich HDL particles bind LCAT effectively and contain apolipoprotein A-I and ample phosphatidylcholine and unesterified cholesterol substrates but exhibit relatively low reactivity with LCAT since the cholesteryl ester products cannot be removed from the active site; phosphatidylcholine + cholesterol -> cholesteryl ester + lysophosphatidylcholine (enzyme with bound activator apolipoprotein A-I, structure-function relationship and analysis, molecular dynamics and simulations, overview)
Activators (+): apolipoprotein A-I (the central helix 4-helix 5-helix 6 domain in apoA-I is the unique structural element that provides full specificity to apoA-I activation of LCAT through substantially more LCAT binding and substrate binding and presentation to LCAT thorough the presentation tunnel, molecular dynamics, role of apoA-I in activation of LCAT involved simulations of discoidal particles, overview)
Inhibitors (-): LCAT shows product inhibition
Localisation: extracellular
Source tissue: blood plasma
Names used: LCAT; lecithin:cholesterol acyltransferase

Dullaart, R.P.; Perton, F.; Kappelle, P.J.; de Vries, R.; Sluiter, W.J.; van Tol, A. Plasma lecithin: cholesterol acyltransferase activity modifies the inverse relationship of C-reactive protein with HDL cholesterol in nondiabetic men (2010), Biochim. Biophys. Acta, 1801, 84-88.
Organisms: Homo sapiens
Protein: nondiabetic men without cardiovascular disease
Natural substrates and products: plasma high-sensitivity C-reactive protein, CRP, is correlated inversely with HDL-C and apo A-I, and positively with LCAT activity, interaction between apo A-I and LCAT activity on CRP, interaction analysis, overview; phosphatidylcholine + cholesterol -> cholesteryl ester + lysophosphatidylcholine
Activators (+): apolipoprotein A-I
Specific activity: LCAT activity in plasma
Localisation: extracellular
Source tissue: blood plasma
Temperature optimum: 37 °C (assay at)
Names used: LCAT; lecithin:cholesterol acyltransferase

Tanigawa, H.; Billheimer, J.T.; Tohyama, J.; Fuki, I.V.; Ng, D.S.; Rothblat, G.H.; Rader, D.J. Lecithin: cholesterol acyltransferase expression has minimal effects on macrophage reverse cholesterol transport in vivo (2009), Circulation, 120, 160-169.
Organisms: Homo sapiens, Mus musculus
Natural substrates and products: phosphatidylcholine + cholesterol -> cholesteryl ester + lysophosphatidylcholine [Mus musculus, Homo sapiens]
Substrates and products: phosphatidylcholine + cholesterol -> cholesteryl ester + lysophosphatidylcholine (LCAT hydrolyzes the sn-2 acyl group of phosphatidylcholine and subsequently transfers and esterifies the fatty acid to the 3beta-hydroxy group of free cholesterol) [Mus musculus, Homo sapiens]
Function: physiological function (LCAT is a key enzyme in the metabolism of high-density lipoprotein, HDL) [Mus musculus]; physiological function (LCAT is a key enzyme in the metabolism of high-density lipoprotein, HDL. It is responsible for the synthesis of cholesteryl esters in human plasma. In addition to its role in HDL metabolism, LCAT has been proposed to have a critical and central role in reverse cholesterol transport, RCT, the process by which excess peripheral cholesterol is effluxed to HDL-based acceptors and returned to the liver for biliary excretion) [Homo sapiens]
Localisation: extracellular [Mus musculus, Homo sapiens]
Source tissue: blood plasma [Mus musculus, Homo sapiens]; liver [Mus musculus, Homo sapiens]
Variants: LCAT overexpression in transgenic wild-type and human-apolipoprotein A-I-transgenic mice does not promote macrophage reverse cholesterol transport, even in the setting of hepatic SR-BI overexpression or CETP expression, overview [Homo sapiens]; overexpression of human LCAT in transgenic wild-type and human-apolipoprotein A-I-transgenic mice does not promote macrophage reverse cholesterol transport, even in the setting of hepatic SR-BI overexpression or CETP expression, overview. LCAT heterozygous and homozygous deficient mice mutants, phenotypes, detailed overview [Mus musculus]
pH optimum: 7.4 (assay at) [Mus musculus, Homo sapiens]
Temperature optimum: 37 °C (assay at) [Mus musculus, Homo sapiens]
Cloning: LCAT overexpression in transgenic mouse J774 macrophages [Mus musculus, Homo sapiens]
Names used: LCAT [Mus musculus, Homo sapiens]; lecithin: cholesterol acyltransferase [Mus musculus, Homo sapiens]

Rader, D. Lecithin: cholesterol acyltransferase and atherosclerosis: another high-density lipoprotein story that doesnt quite follow the script (2009), Circulation, 120, 549-552.
Organisms: Homo sapiens
Natural substrates and products: phosphatidylcholine + cholesterol -> cholesteryl ester + lysophosphatidylcholine (LCAT is critical in the metabolism of HDL)
Substrates and products: phosphatidylcholine + cholesterol -> cholesteryl ester + lysophosphatidylcholine (LCAT hydrolyzes the sn-2 acyl group of phosphatidylcholine and subsequently transfers and esterifies the fatty acid to the beta3-hydroxyl group of free cholesterol using apolipoprotein A-I as cofactor)
Activators (+): apolipoprotein A-I
Function: malfunction (native mutants show the fish-eye disease); physiological function (LCAT expression is inversely related to atherosclerosis, the enzyme is not atheroprotective)
Localisation: extracellular
Source tissue: blood plasma
Variants: loss-of-function LCAT mutants show highly decreased HDL-cholesteryl ester plasma levels and inability to form mature HDL particles, leading to progressive renal insufficiency, up to end-stage renal disease A, and corneal opacification, as well as to hemolytic anemia, phenotype of heterozygotes and homozygotes
Names used: LCAT; lecithin: cholesterol acyltransferase

Rousset, X.; Vaisman, B.; Amar, M.; Sethi, A.; Remaley, A. Lecithin: cholesterol acyltransferase - from biochemistry to role in cardiovascular disease (2009), Curr. Opin. Endocrinol. Diabetes Obes., 16, 163-171.
Organisms: Homo sapiens, Mus musculus, Oryctolagus cuniculus
Protein: gene lcat [Homo sapiens, Mus musculus, Oryctolagus cuniculus]
Natural substrates and products: about 75% of plasma LCAT is associated with HDL [Homo sapiens]; phosphatidylcholine + cholesterol -> cholesteryl ester + lysophosphatidylcholine [Mus musculus, Homo sapiens, Oryctolagus cuniculus]
Substrates and products: the human enzyme prefers phospholipids with 18:1 or 18:2 fatty acids [Homo sapiens]; the mouse enzyme prefers phospholipids with 20:4 fatty acids [Mus musculus]; phosphatidylcholine + cholesterol -> cholesteryl ester + lysophosphatidylcholine (in a first step, LCAT hydrolyzes the sn-2 acyl group of phosphatidylcholine and binds it at Ser181. In a second step, the enzyme transfers and esterifies the fatty acid to the 3beta-hydroxyl group on the A-ring of free cholesterol to form cholesteryl ester using apolipoprotein A-I as cofactor) [Mus musculus, Homo sapiens, Oryctolagus cuniculus]; phosphatidylethanolamine + cholesterol -> cholesteryl ester + lysophosphatidylethanolamine [Mus musculus, Homo sapiens, Oryctolagus cuniculus]
Activators (+): apolipoprotein A-I (required) [Mus musculus, Oryctolagus cuniculus]; apolipoprotein A-I (required, other apolipoprotein are less effective) [Homo sapiens]
Inhibitors (-): sphingomyelin [Homo sapiens, Mus musculus, Oryctolagus cuniculus]
Function: malfunction (inborn enzyme deficiency leads to the fish-eye disease, as well as anemia, proteinuria, renal failure, hepatosplenomegaly, and lymphadenopathy) [Homo sapiens]; physiological function (LCAT might have a beneficial role in reducing atherosclerosis) [Mus musculus, Homo sapiens, Oryctolagus cuniculus]
Localisation: extracellular [Mus musculus, Homo sapiens, Oryctolagus cuniculus]
Source tissue: blood plasma [Mus musculus, Oryctolagus cuniculus]; blood plasma (about 75% of plasma LCAT is associated with HDL) [Homo sapiens]
Variants: enzyme deficiency phenotypes, overview. Generation of transgenic mice, monkeys, or rabbits overexpressing the human LCAT [Homo sapiens]; overexpression of LCAT does not protect against diet-induced atherosclerosis, but in contrary does increase the atherosclerosis risk. LCAT knockout mice show markedly reduced plasma total cholesterol, cholesteryl esters, HDL-C, apolipoprotein A-I, and an increase in plasma triglycerides, the amount of alpha-HDl is decreased compared to wild-type mice [Mus musculus]
Names used: LCAT [Mus musculus, Homo sapiens, Oryctolagus cuniculus]; lecithin: cholesterol acyltransferase [Mus musculus, Homo sapiens, Oryctolagus cuniculus]

Cigliano, L.; Pugliese, C.R.; Spagnuolo, M.S.; Palumbo, R.; Abrescia, P. Haptoglobin binds the antiatherogenic protein apolipoprotein E - impairment of apolipoprotein E stimulation of both lecithin:cholesterol acyltransferase activity and cholesterol uptake by hepatocytes (2009), FEBS J., 276, 6158-6171.
Organisms: Homo sapiens
Natural substrates and products: phosphatidylcholine + cholesterol -> cholesteryl ester + lysophosphatidylcholine
Activators (+): apolipoprotein A-I (ApoA-I, required for activity, activation in inhibited by binding of haptoglobin); apolipoprotein E (ApoE, stimulates the enzyme)
Inhibitors (-): Haptoglobin (binds apolipoprotein A-I and E, via its Hpt beta-subunit, and impairs its stimulation of LCAT, mechanism, overview. The affinity of Hpt for ApoE is higher than that for ApoA-I. Hpt also impairs human hepatoblastoma-derived cell uptake of cholesterol from proteoliposomes containing ApoE or ApoA-I); interaction between Hpt and ApoE represents a mechanism by which inflammation affects atherosclerosis progression
Function: physiological function (LCAT plays a major role in reverse cholesterol transport, RCT)
Localisation: extracellular
Source tissue: blood plasma
Names used: LCAT; lecithin:cholesterol acyltransferase

Pavlovic, N.; Orem, W.; Tatu, C.; Lerch, H.; Bunnell, J.; Feder, G.; Kostic, E.; Ordodi, V. The role of lecithin cholesterol acyltransferase and organic substances from coal in the etiology of Balkan endemic nephropathy: A new hypothesis (2008), Food Chem. Toxicol., 46, 949-954.
Organisms: Homo sapiens
Natural substrates and products: phosphatidylcholine + cholesterol -> cholesteryl ester + lysophosphatidylcholine
Inhibitors (-): water samples from Balkan endemic nephropathy, BEN, villages from Serbia and Romania show higher LCAT inhibiting activity compared to deionised water and non-endemic water. Inhibitory effect of the organic compounds found in endemic water supplies can cause secondary LCAT deficiency and provide an ethiopathogenic basis for the development of BEN in the susceptible population, overview
Function: malfunction (LCAT inhibition leads to the Balkan endemic nephropathy, BEN, chronic, slowly progressive renal disease, overview. Familial renal disease can develop secondary LCAT deficiency and associated lipid abnormalities)
Localisation: extracellular
Source tissue: blood plasma
Names used: LCAT; lecithin cholesterol acyltransferase; plasma lecithin-cholesterol acyltransferase

Van Craeyveld, E.; Lievens, J.; Jacobs, F.; Feng, Y.; Snoeys, J.; De Geest, B. Apolipoprotein A-I and lecithin:cholesterol acyltransferase transfer induce cholesterol unloading in complex atherosclerotic lesions (2009), Gene Ther., 16, 757-765.
Organisms: Oryctolagus cuniculus
Protein: New Zealand white rabbits
Natural substrates and products: increased HDL cholesterol after LCAT lecithin-cholesterol acyltransfer activity inhibits progression of atherosclerosis and induces cholesterol unloading in complex lesions in rabbits, overview
Substrates and products: LCAT catalyzes the transacylation of a fatty acid at the sn-2 position of phosphatidylcholine preferentially to the free 3beta-hydroxyl group of cholesterol in HDL and to a lesser extent in LDL particles
Activators (+): apolipoprotein A-I
Variants: hepatocyte-directed adenoviral gene transfer of LCAT or apolipoprotein A-I to LDLr+/- rabbits with 0.15% cholesterol-diet-induced hyperlipidemia increases the HDL cholesterol in these rabbits, intimal lesions in organs of the LDL+/- heterozygous rabbits, overview
Cloning: overexpression of LCAT in rabbit hepatocytes
Names used: lecithin:cholesterol acyltransferase

Holleboom, A.G.; Kuivenhoven, J.A.; Vergeer, M.; Hovingh, G.K.; van Miert, J.N.; Wareham, N.J.; Kastelein, J.J.; Khaw, K.T.; Boekholdt, S.M. Plasma levels of lecithin:cholesterol acyltransferase and risk of future coronary artery disease in apparently healthy men and women: a prospective case-control analysis nested in the EPIC-Norfolk population study (2010), J. Lipid Res., 51, 416-421.
Organisms: Homo sapiens
Natural substrates and products: phosphatidylcholine + cholesterol -> cholesteryl ester + lysophosphatidylcholine (LCAT hydrolyzes the sn-2 acyl group of phosphatidylcholine and subsequently transfers and esterifies the fatty acid to free cholesterol with apolipoprotein A-I as cofactor)
Activators (+): apolipoprotein A-I (required as cofactor)
Function: malfunction (a high LCAT level is associated with an increased coronary artery disease risk in women); physiological function (LCAT plays a role in HDL maturation)
Localisation: extracellular (blood plasma)
Source tissue: blood plasma (LCAT levels are higher in females compared to males)
Variants: deleterious LCAT mutants show low HDL-cholesterol levels
Names used: LCAT; lecithin:cholesterol acyltransferase

Sarkar, P.; Bharill, S.; Gryczynski, I.; Gryczynski, Z.; Nair, M.; Lacko, A. Binding of 8-anilino-1-naphthalenesulfonate to lecithin:cholesterol acyltransferase studied by fluorescence techniques (2008), J. Photochem. Photobiol. B Biol., 92, 19-23.
Organisms: Homo sapiens
Natural substrates and products: phosphatidylcholine + cholesterol -> cholesteryl ester + lysophosphatidylcholine
Substrates and products: study of enzyme interactions with macromolecules and conformational changes upon binding by labeling of tryptophan with 8-anilino-1-naphthalenesulfonate, ANS, steady-state and time-resolved fluorescence emission and anisotropies, Foerster resonance energy transfer, FRET, mechanism, method development and evaluation, overview
pH optimum: 7.4 (assay at)
Purification: recombinant LCAT from the conditioned medium of engineered human lung cells
Names used: LCAT; lecithin:cholesterol acyltransferase

Angell, R.; Mitsuhashi, Y.; Bigley, K.; Bauer, J.E. Plasma LCAT activity and lipid subfraction composition in obese beagles undergoing weight loss (2009), Lipids, 44, 415-424.
Organisms: Canis lupus familiaris
Protein: obese beagles
Specific activity: plasma LCAT activities in dogs fed with diets differing in starch type or low-glycemic index, and oil type or triacylglycerol, overview
Localisation: extracellular (blood plasma)
Source tissue: blood plasma
Names used: LCAT; lecithin:cholesterol acyltransferase

Amar, M.J.; Shamburek, R.D.; Vaisman, B.; Knapper, C.L.; Foger, B.; Hoyt, R.F.; Santamarina-Fojo, S.; Brewer, H.B.; Remaley, A.T. Adenoviral expression of human lecithin-cholesterol acyltransferase in nonhuman primates leads to an antiatherogenic lipoprotein phenotype by increasing high-density lipoprotein and lowering low-density lipoprotein (2009), Metab. Clin. Exp., 58, 568-575.
Organisms: Homo sapiens
Natural substrates and products: phosphatidylcholine + cholesterol -> cholesteryl ester + lysophosphatidylcholine (LCAT is a plasma enzyme produced by the liver, that catalyzes the conversion of cholesterol to cholesteryl esters on lipoproteins by the transacylation of fatty acid from the sn-2 position of phosphatidylcholine to the 3-hydroxyl group on the A-ring of cholesterol)
Substrates and products: phosphatidylcholine + cholesterol -> cholesteryl ester + lysophosphatidylcholine
Activators (+): apolipoprotein A-I (kinetic analysis of radioiodinated ApoA-I associated with HDL and radioiodinated ApoB on LDL, mechanism for the effect of LCAT on lipid and lipoprotein changes, overview)
Function: metabolism (LCAT is a key enzyme in high-density lipoprotein, HDL, metabolism)
Localisation: extracellular (the enzyme is secreted from liver to blood plasma)
Source tissue: blood plasma; liver (expression of LCAT); most LCAT activity is found on high-density lipoprotein, HDL, but approximately 30% is also localized on apolipoprotein B-containing lipoproteins
Cloning: overexpression of LCAT in male nonhuman primate squirrel monkeys, Saimiri sciureus, using an adenoviral vector affects the lipoprotein metabolism, leading to an antiatherogenic lipoprotein profile by increasing HDL cholesterol and lowering ApoB, overview. Increased LCAT activity is also associated with a change in the size of HDL
Application: drug development (LCAT is a potential drug target for reducing atherosclerosis)
Names used: LCAT; lecithin-cholesterol acyltransferase

Pahl, M.V.; Ni, Z.; Sepassi, L.; Moradi, H.; Vaziri, N.D. Plasma phospholipid transfer protein, cholesteryl ester transfer protein and lecithin:cholesterol acyltransferase in end-stage renal disease (ESRD) (2009), Nephrol. Dial. Transplant., 24, 2541-2546.
Organisms: Homo sapiens
Function: malfunction (LCAT deficiency is involved in the end-stage renal insufficiency with elevated plasma triglyceride concentration, reduced and plasma HDL cholesterol, apolipoprotein A-1 and LCAT concentrations, whereas plasma phospholipid transfer protein and cholesteryl ester transfer protein concentrations and activities are unchanged in the patients); metabolism (LCAT catalyzes esterification of free cholesterol on the surface of HDL and is involved in HDL metabolism regulation)
Localisation: extracellular (plasma)
Source tissue: blood plasma; liver (enzyme expression)
Variants: reduced LCAT expression can cause reduction of plasma HDL cholesterol concentration, impaired HDL maturation, altered HDL composition and increased plasma concentration of lipid-poor pre-beta HDL particles, overview
Names used: LCAT; lecithin:cholesterol acyltransferase

Ghanem, M.M.; El-Deeb, W.M. Lecithin cholesterol acyltransferase (LCAT) activity as a predictor for ketosis and parturient haemoglobinuria in Egyptian water buffaloes (2010), Res. Vet. Sci., 88, 20-25.
Organisms: Bubalus bubalis
Natural substrates and products: phosphatidylcholine + cholesterol -> cholesteryl ester + lysophosphatidylcholine (LCAT is a serum enzyme that catalyses esterification of free cholesterol to produce cholesteryl ester. Cholesterol for this reaction comes from peripheral tissues and the donor of the acyl group is lecithin from the high density lipoprotein, HDL, particles)
Substrates and products: phosphatidylcholine + cholesterol -> cholesteryl ester + lysophosphatidylcholine
Specific activity: enzyme activity in plasma from healthy buffaloes, and from buffaloes suffering ketosis or haemoglobinuria, overview
Function: malfunction (LCAT is synthesized in the liver and its synthesis and/or excretion is impaired in hepatocellular diseases as indicated by decreased activity of LCAT, e.g. parturient-haemoglobinuria and ketosis, detection of ketonuria, induced phenotypes, overview); physiological function (LCAT is necessary for reverse cholesterol transport from peripheral tissues)
Localisation: extracellular (the enzyme is secreted from liver to blood plasma)
Source tissue: blood plasma; liver (enzyme expression)
Names used: LCAT; lecithin cholesterol acyltransferase